Ccdc93 mouse PMID:39250516
GO-CAM causal activity model. Organism: Mus musculus.
Gene products: Bnip3l, Ccdc93, Prkn

Steps, upstream to downstream:
1. activity of Ccdc93 [mutant phenotype: PMID 39250516]
   is causally upstream of or within mitochondrion organization [mutant phenotype: PMID 39250516]
2. activity of Ccdc93 [mutant phenotype: PMID 39250516]
   is causally upstream of or within step 3 (regulation of blood pressure) [mutant phenotype: PMID 39250516]
3. regulation of blood pressure
   elevated central systolic blood pressure
4. activity of Ccdc93 [mutant phenotype: PMID 39250516]
   is causally upstream of or within step 5 (artery development) [mutant phenotype: PMID 39250516]
5. artery development
   impaired arterial relaxation
6. activity of Ccdc93 [mutant phenotype: PMID 39250516]
   is causally upstream of or within aorta development [mutant phenotype: PMID 39250516]
7. activity of Ccdc93 [mutant phenotype: PMID 39250516]
   is causally upstream of or within step 8 (fatty acid metabolic process) [mutant phenotype: PMID 39250516]
8. fatty acid metabolic process
   occurs in: plasma [PMID 39250516]
9. activity of Ccdc93 [mutant phenotype: PMID 39250516]
   is causally upstream of or within step 10 (metabolic process) [mutant phenotype: PMID 39250516]
10. metabolic process
   occurs in: mitochondrion [PMID 39250516]
11. activity of Ccdc93 [mutant phenotype: PMID 39250516]
   is causally upstream of or within step 12 (gene expression) [mutant phenotype: PMID 39250516]
12. gene expression
   input: Prkn [PMID 39250516]; Bnip3l [PMID 39250516]
13. activity of Ccdc93 [mutant phenotype: PMID 39250516]
   is causally upstream of or within step 14 (in utero embryonic development) [mutant phenotype: PMID 39250516]
14. in utero embryonic development
   deletion was lethal prior to day 10.5 of embryonic development
15. activity of Ccdc93 [mutant phenotype: PMID 39250516]
   is causally upstream of or within response to acetylcholine [mutant phenotype: PMID 39250516]